MNXR102213: 4-oxo-retinoic acid formation (oxidation)

Reaction: all-trans-retinoate (MNXM1364381) + O2 (MNXM735438) = all-trans-4-oxoretinoate (MNXM6902) + H2O (WATER)
Mass and charge balanced.
Compounds:
- all-trans-retinoate (MNXM1364381; chebi:35291), C20H27O2, charge -1, SMILES CC1=C(/C=C/C(C)=C/C=C/C(C)=C/C(=O)[O-])C(C)(C)CCC1
- O2 (MNXM735438; chebi:15379), O2, charge 0, SMILES O=O
- all-trans-4-oxoretinoate (MNXM6902; chebi:134186), C20H25O3, charge -1, SMILES CC1=C(/C=C/C(C)=C/C=C/C(C)=C/C(=O)[O-])C(C)(C)CCC1=O
- H2O (WATER; mnx:WATER), H2O, charge 0, SMILES [H]O[H]

The same reaction in each source database:
- BiGG ORETNF_cho (4-oxo-retinoic acid formation (oxidation)): H2O H2O + 4-oxo-retonoic acid = O2 O2 + Retinoate
